MNXR111731: R08153

Reaction: juvenile hormone III (MNXM2685) + H2O (WATER) = (10S)-Juvenile hormone III diol (MNXM5354)
Mass and charge balanced.

The same reaction in each source database:
- KEGG R08153: Juvenile hormone III + H2O <=> (10S)-Juvenile hormone III diol
- ModelSEED rxn11539 (R08153): H2O + Juvenile hormone III = (10S)-Juvenile hormone III diol
